MNXR204757: reaction in the MetaNetX namespace

Reaction: FADH2 + 2,4,7,10-hexadecatetraenoylcoa + 2 H(+) = FAD + 4,7,10-hexadecatrienoylcoa
Mass and charge balanced.

The same reaction in each source database:
- VMH FAOXC163C164Gm: Flavin adenine dinucleotide oxidized + 4,7,10-hexadecatrienoylcoa => Flavin adenine dinucleotide reduced + 2,4,7,10-hexadecatetraenoylcoa
